Text mining of the figure suggests these Homo sapiens genes: PPARA, TRAF6, TRAF2, HSP90AB1, PPARD, DNAJB12, DNAJB6, HTT, CITED2, NR0B2, MT-CO2

Caption: PPARα signaling canonical pathway in chronic arsenic-exposed lung epithelial cells. Src/MAPK, NF-κB and NCOR1 signaling appeared to disrupt PPARα/δ lipid homeostatic control. Yellow and blue represent up- and down-regulation, respectively, compared to unexposed controls. Color intensity signifies fold change.
Paper: Chronic occupational exposure to arsenic induces carcinogenic gene signaling networks and neoplastic transformation in human lung epithelial cells. Todd A. Stueckle, et al. Toxicol Appl Pharmacol. ;261(2):204-216. PMC3358533, F5
Pathway figure: PPARA signaling canonical pathway in chronic arsenic-exposed lung epithelial cells
